MNXR180813: phospholipid: diacylglycerol acyltransferase (18:1(9Z))

Reaction: 1,2-Diacyl-sn-glycerol (1,2-di-(11Z)-octadecenoyl, 18:1(11Z)/18:1(11Z)) + 1-(11Z)-octadecenoyl,2-(9Z)-octadecenoyl-sn-glycerol 3-phosphate = Triacylglycerol (18:1(11Z)/18:1(11Z)/18:1(9Z)) + 1-octadec-11-enoyl-sn-glycerol 3-phosphate
Not balanced or not checked.

The same reaction in each source database:
- ModelSEED rxn35055 (phospholipid: diacylglycerol acyltransferase (18:1(9Z)); R_PLDAGAT18111Z18111Z1819Z3): 1,2-Diacyl-sn-glycerol (1,2-di-(11Z)-octadecenoyl, 18:1(11Z)/18:1(11Z)) + 1-(11Z)-octadecenoyl,2-(9Z)-octadecenoyl-sn-glycerol 3-phosphate = 1-octadec-11-enoyl-sn-glycerol 3-phosphate + Triacylglycerol (18:1(11Z)/18:1(11Z)/18:1(9Z))
